Escherichia coli str. B substr. BL21(DE3) (BioModels MODEL2408040002): Selenocompound metabolism
Organism: Escherichia coli
2 reactions and 1 gene.
The model assigns no subsystems; reactions are grouped by the KEGG pathway of their KEGG reaction, so a group may be only a fragment of its pathway.

1. Selenophosphate synthase (SELNPS), EC 2.7.9.3
   ATP + H2O + Selenide → AMP + Phosphate + Selenophosphate  (cytosol)
   Genes: selD

2. Selenate glutathione reductase (SELGTHR)
   4 Reduced glutathione + 2 H+ + Selenite → Selenodiglutathione + Oxidized glutathione + 3 H2O  (cytosol)